Compound: 3-Oxo acid
KEGG compound C01656
Also called: 3-Keto acid

## Properties
- Formula: C3H3O3R

## Reactions
- Succinyl-CoA + 3-Oxo acid <=> Succinate + 3-Oxoacyl-CoA (R01780, EC 2.8.3.5)

## Comment
- Generic compound in reaction hierarchy

## Cross-references
- PubChem: 4805
